cis-2-coumarate (Homo sapiens): relations recorded in Recon X
Pathway Commons derived these pairs by rule from the database's reactions. Any PMIDs belong to those reactions, and may not test the pair.

cis-2-coumarate is produced from cis-beta-D-Glucosyl-2-hydroxycinnamate [PMID 6796580].